xylan degradation locus of Paenibacillus sp. JDR-2 (PUL0594)
============================================================

Experimentally studied polysaccharide utilization locus (dbCAN-PUL).
Substrate: xylan
Direction: degradation
Organism: Paenibacillus sp. JDR-2
Genome: CP001656, 4094827-4100740
Loci: PJDR2_3596-3599
Evidence: qRT-PCR
PMID: 25063665
CAZyme families: GH51_1
Paper: GH51 arabinofuranosidase and its role in the methylglucuronoarabinoxylan utilization system in Paenibacillus sp. strain JDR-2. 25063665, Appl Environ Microbiol. 2014 Oct;80(19):6114-25. doi: 10.1128/AEM.01684-14. Epub 2014 Jul 25.

Methylglucuronoarabinoxylan (MeGAXn) from agricultural residues and energy crops is a significant yet underutilized biomass resource for production of biofuels and chemicals. Mild thermochemical pretreatment of bagasse yields MeGAXn requiring saccharifying enzymes for conversion to fermentable sugars. A xylanolytic bacterium, Paenibacillus sp. strain JDR-2, produces an extracellular cell-associated GH10 endoxylanse (XynA1) which efficiently depolymerizes methylglucuronoxylan (MeGXn) from hardwoods coupled with assimilation of oligosaccharides for further processing by intracellular GH67 alpha-glucuronidase, GH10 endoxylanase, and GH43 beta-xylosidase. This process has been ascribed to genes that comprise a xylan utilization regulon that encodes XynA1 and includes a gene cluster encoding transcriptional regulators, ABC transporters, and intracellular enzymes that convert assimilated oligosaccharides to fermentable sugars. Here we show that Paenibacillus sp. JDR-2 utilized MeGAXn without accumulation of oligosaccharides in the medium. The Paenibacillus sp. JDR-2 growth rate on MeGAXn was 3.1-fold greater than that on oligosaccharides generated from MeGAXn by XynA1. Candidate genes encoding GH51 arabinofuranosidases with potential roles were identified. Following growth on MeGAXn, quantitative reverse transcription-PCR identified a cluster of genes encoding a GH51 arabinofuranosidase (AbfB) and transcriptional regulators which were coordinately expressed along with the genes comprising the xylan utilization regulon. The action of XynA1 on MeGAXn generated arabinoxylobiose, arabinoxylotriose, xylobiose, xylotriose, and methylglucuronoxylotriose. Recombinant AbfB processed arabinoxylooligosaccharides to xylooligosaccharides and arabinose. MeGAXn processing by Paenibacillus sp. JDR-2 may be achieved by extracellular depolymerization by XynA1 coupled to assimilation of oligosaccharides and further processing by intracellular enzymes, including AbfB. Paenibacillus sp. JDR-2 provides a GH10/GH67 system complemented with genes encoding intracellular GH51 arabinofuranosidases for efficient utilization of MeGAXn.

Genes in order:

Pjdr2_3595, 1-16 (-): transcription factor, HTH_AraC,DBD-SUPERFAMILY + 0036286,DBD-SUPERFAMILY + 0035607
Pjdr2_3596, 1-1791 (-): transporter, TC 8.A.59.2.1
Pjdr2_3597, 1797-3116 (-): transporter, TC 3.A.1.1.46
Pjdr2_3598, 3365-4264 (-): transcription factor, HTH_5,DBD-SUPERFAMILY + 0043095
Pjdr2_3599, 4403-5914 (+): CAZyme, GH51_1